BID: pathway-derived functional interactions
Reactome functional interaction network. Organism: Homo sapiens.

- BID acts on [activation] CYCS.
- BID acts on and is inhibited (-) by [activation, inhibition] GSN.
- BID is acted on by [activation, catalysis] CASP8, GZMB.
- BID is acted on by [activation] ATM, BIRC3, CRADD, CTSD, DAXX, FADD, FAS, FASLG, MADD, MAP3K5, RIPK1, TNF, TNFRSF1A, TRADD, TRAF2.
- BID is acted on by [catalysis] NMT1.
- BID is acted on by [expression control] ETS1.
- BID is functionally linked, without direction, to [same complex, shared input] BAK1, BAX, BCL2, BCL2L1.
- BID is functionally linked, without direction, to [shared input] BAD.